References for The Cytochrome c Oxidase COX15 Assembly Protein (COX15) Family (TC 8.A.174)

Galvão de Oliveira, M., C. Tengan, C. Micheletti, P. Ramos de Macedo, M.C. Soares Pinho Cernach, T.R. Cavole, M. de França Basto, J.S. Filho, L.A. Virmond, F. Milanezi, V. Nakano, A. Falconi, and E. Perrone. (2021). A novel variant in the COX15 gene causing a fatal infantile cardioencephalomyopathy: A case report with clinical and molecular review. Eur J Med Genet 64: 104195.